# C1b-C2a:S4a-*:C1c-C2c; C1c-C2c:*-*:C1b+C6a+N1a-C2a+C6a+N1a
KEGG reaction class RC01020 (atom-type changes at the reaction centre, the different atoms and the matched atoms)

Substrate-product pairs:
* L-Cysteate / Dehydroalanine
* Dehydroalanine / S-Alkyl-L-cysteine S-oxide

Reactions:
* S-Alkyl-L-cysteine S-oxide <=> Alkyl sulfenate + Dehydroalanine (R03901)
* Dehydroalanine + 3'-Phosphoadenylyl sulfate <=> L-Cysteate + Adenosine 3',5'-bisphosphate (R08699)

Pathways:
* Cysteine and methionine metabolism (rn00270)
* Metabolic pathways (rn01100)
